Pathway figure: Comparative protein profiling reveals minichromosome maintenance (MCM) proteins as novel potential tumor markers for meningiomas
Paper: Comparative protein profiling reveals minichromosome maintenance (MCM) proteins as novel potential tumor markers for meningiomas. Okay Saydam, et al. J Proteome Res. ;9(1):485-494. PMC2810358, F2
Possible Homo sapiens genes, matched automatically to the figure's text: RFC2, RFC5, SMC3, SMC1A, MSH6, MCM4, MCM2, FEN1, MSH2, NEK9, MCM5, SUPT16H, MCM8, NASP, SMARCC2, SRRM2, CCND1, SYNE2, SMC4, NCAPD2

Caption: Ingenuity Pathway Analysis annotates the differential proteins with biological and cellular functions and then calculates which of these biological and cellular processes are significantly overrepresented within the list of differential proteins. Further, Ingenuity constructs a network of all the proteins involved in the overrepresented biological functions. Figure 2 presents an overview of the proteins exclusively expressed in either meningioma (in red) or arachnoidal (in green) cells and involved in the most significant overrepresented processes namely DNA replication, Recombination, and Repair, Cancer and Cell Cycle; and shows the direct relationships between the proteins as described in literature. Ingenuity constructed a highly significant functional network involved in DNA replication, Recombination, and Repair, Cancer, Cell Cycle of protein exclusively expressed in either meningioma (in red) or arachnoidal (in green) cells.
